Pathway figure: Three apoptotic pathways (Extrinsic, intrinsic and granzyme pathways)
Paper: Regulating Apoptosis by Degradation: The N-End Rule-Mediated Regulation of Apoptotic Proteolytic Fragments in Mammalian Cells. Mohamed A. Eldeeb, et al. Int J Mol Sci. 2018 Nov;19(11):3414. PMC6274719, Figure 1
Possible Homo sapiens genes, matched automatically to the figure's text: GZMB, GZMA, SET, DAXX, FADD

Caption: Three apoptotic pathways (Extrinsic, intrinsic and granzyme pathways). In the extrinsic pathway, the extrinsic apoptotic signaling pathway is triggered by ligation of a death receptor, followed by the assembly of a caspase activation platform called the DISC complex. This activation platform recruits and activates caspase-8 via adaptor molecules, and then subsequently leads to caspase 8-mediated activation of downstream effector caspases. In the intrinsic pathway, in response to various cellular stresses, pro-apoptotic proteins of the Bcl2 family mediate mitochondrial outer membrane permeabilization (MOMP), permitting the release of pro-apoptotic factors such as cytochrome c into the cytosol. Cytochrome c then binds to APAF1, mediating its oligomerization and recruitment of caspase 9 into the apoptosome, which in turn leads to the activation of caspase 9 and subsequent proteolytic activation of effector caspases. In the granzyme B pathway, the injection of granzyme B by cytotoxic T-Cells can lead to the direct proteolytic activation of caspase 10, among other targets, which subsequently leads to the activation of effector caspases.
